Organisms with evidence: Bacillus methanolicus, Saccharomyces cerevisiae S288C, Corynebacterium glutamicum ATCC 13032
Source: MetaCyc

Reactions in order:
1. methanol + NAD+ <=> H+ + formaldehyde + NADH (EC 1.1.1.244)
   enzyme: methanol dehydrogenase [Bacillus methanolicus], encoded by mdh (P31005); cofactors: NAD+, Zn2+, Mg2+
   enzyme: formaldehyde reductase [Saccharomyces cerevisiae], encoded by YLL056C; activated by Ni2+; inhibited by Ca2+, Zn2+, Cu2+, Fe3+
   enzyme: methanol dehydrogenase [Corynebacterium glutamicum], encoded by adhA (Q8NLX9); cofactors: Zn2+

Genes (3): mdh, YLL056C, adhA

The pathway described above is: methanol oxidation to formaldehyde II

Identifier: PWY-6510
Pathway class: Methanol Oxidation
Expected taxonomic range: Bacillota
